# Cobyrinate + 1-Aminopropan-2-ol + 6 Ammonia <=> Cobinamide + 7 H2O
KEGG reaction R04975

## Equation
Cobyrinate + 1-Aminopropan-2-ol + 6 Ammonia <=> Cobinamide + 7 H2O

## Compounds
- H2O (C00001, H2O)
- Ammonia (C00014, NH3)
- 1-Aminopropan-2-ol (C05771, C3H9NO)
- Cobyrinate (C05773, C45H59CoN4O14)
- Cobinamide (C05774, C48H72CoN11O8)

## Substrate-product pairs
- 1-Aminopropan-2-ol / Cobinamide (RC00096)
- Cobyrinate / Cobinamide (RC01616)

## Comment
- multistep reaction
- incomplete reaction
